Organism: Homo sapiens
Source: UbiBrowser, known E3 ligase substrates

Substrates (1):
- CCNB1 (cyclin B1): PMID 12525704

E3 family: RING
E3 ubiquitin ligase: RFPL4A (ret finger protein like 4A)
